[(1->4)-N-acetyl-beta-D-glucosaminyl](n) = [(1->4)-N-acetyl-beta-D-glucosaminyl](n-1)-N-acetyl-alpha-D-glucosamine
Rhea reaction RHEA:85463

Left side:
- [(1->4)-N-acetyl-beta-D-glucosaminyl](n): POLYMER:9593; formula H2O(C8H13NO5)n, charge (0)(0)n; polymer of CHEBI:17029
Right side:
- [(1->4)-N-acetyl-beta-D-glucosaminyl](n-1)-N-acetyl-alpha-D-glucosamine: POLYMER:20585; formula C8H15NO6(C8H13NO5)n-1, charge (0)(0)n-1; polymer of CHEBI:234246
Status: approved, chemically balanced.
Comment: This reaction can occur spontaneously.

Literature: PMID:16794344
